MNXR190511: Acetyl-CoA:anthranilate acetyltransferase

Reaction: acetyl-CoA + anthranilate = N-acetylanthranilate + CoA
Mass and charge balanced.
Compounds:
- acetyl-CoA (MNXM1104266; chebi:57288), C23H34N7O17P3S, charge -4, SMILES CC(=O)SCCNC(=O)CCNC(=O)[C@H](O)C(C)(C)COP(=O)([O-])OP(=O)([O-])OC[C@H]1O[C@@H](N2C=NC3=C2N=CN=C3N)[C@H](O)[C@@H]1OP(=O)([O-])[O-]
- anthranilate (MNXM188; chebi:16567), C7H6NO2, charge -1, SMILES NC1=C(C(=O)[O-])C=CC=C1
- N-acetylanthranilate (MNXM1939; chebi:16803), C9H8NO3, charge -1, SMILES CC(=O)NC1=CC=CC=C1C(=O)[O-]
- CoA (MNXM727276; chebi:57287), C21H32N7O16P3S, charge -4, SMILES CC(C)(COP(=O)([O-])OP(=O)([O-])OC[C@H]1O[C@@H](N2C=NC3=C2N=CN=C3N)[C@H](O)[C@@H]1OP(=O)([O-])[O-])[C@@H](O)C(=O)NCCC(=O)NCCS
EC numbers: 2.3.1.118 (N-hydroxyarylamine O-acetyltransferase)

The same reaction in each source database:
- BiGG ACANTHAT (Acetyl-CoA:anthranilate acetyltransferase): N-Acetylanthranilate + Coenzyme A = Acetyl-CoA + Anthranilate
- Rhea 28550: anthranilate + acetyl-CoA = N-acetylanthranilate + CoA
- SABIO-RK 14454: Acetyl-CoA + Anthranilate = Coenzyme A + N-Acetylanthranilate
- ModelSEED rxn08034 (acetyl-CoA:anthranilate acetyltransferase; ACANTHAT): Acetyl-CoA + Anthranilate = CoA + N-Acetylanthranilate
